TAF9B: innate immunity interactions
Curated in InnateDB. Organism: Homo sapiens.

- APP interacts with TAF9B (physical association). protein array, PMID 21832049